MF-310
organism not stated, Comparative Toxicogenomics Database, MeSH C545573

Interactions in context:
- MF-310 binds to and results in decreased activity of PTGER4 protein (PMID 21215624)
